Text mining of the figure suggests these Homo sapiens genes: AARD, ABCB1, APC, UGT1A1, ABCC2, ABCG2, TOP1
Text mining of the figure suggests these Mus musculus genes: Aard, oh, Apc, Ugt1a1, Abcc2, Abcg2, Top1

Caption: Irinotecan, the active metabolite, SN-38, and its glucuronide (A), and formation of inhibitory complex of Top1-DNA-SN-38 much more potent than irinotecan (B). In liver, irinotecan is bioactivated through hydrolysis catalyzed by carboxylesterases to be converted into SN-38, an active metabolite of irinotecan. SN-38 undergoes glucuronide conjugation to be SN-38 glucuronide by a UDP-glucuronosyltransferase, UGT1A1, for the detoxification pathway. SN-38 glucuronide is hydrolyzed by b-glucuronidase after being excreted in the gut. In the tumor cells, SN-38 can target the Top1-DNA covalent reaction intermediates and reversibly stabilize the Top1-DNA-SN-38 complex. As illustrated in (B), the collision of the DNA replication fork, together with this ternary complex formation, ultimately results in lethal and irreversible double-strand breaks[]. Top1: Topoisomerase I.
Paper: Cellular irinotecan resistance in colorectal cancer and overcoming irinotecan refractoriness through various combination trials including DNA methyltransferase inhibitors: a review. Shogo Ozawa, et al. Cancer Drug Resist. 2021;4(4):946-964. PMC8992440, F1
Pathway figure: Cellular irinotecan resistance in colorectal cancer and overcoming irinotecan refractoriness through various combination trials including DNA methyltransferase inhibitors: a review
